Possible Homo sapiens genes, matched automatically to the figure's text: HIF1A, IKBKE, IK, TPH1

Caption: Cartoon describing differential O2 sensing in EC cells and signal pathway/5-HT secretion. Under hypoxic conditions (A), a significant increase in 5-HT secretion and production occurs via a direct HIF-1α-mediated mechanism. Activation of NF-κB may also occur via cross-activation of this pathway. Hyperoxic conditions resulted in an O2 dependent prolyl hydroxylase (PHD)-mediated degradation of HIF-1α, which lead to a decrease in TPH1 transcription and translation (B). With less TPH1, the rate-limiting enzyme in 5-HT production and 5-HT synthesis will decrease. Solid lines and + reflect activation. Dotted lines reflect a decreased effect and -, inhibition. ROS, reactive oxygen species.
Paper: Differential signal pathway activation and 5-HT function: the role of gut enterochromaffin cells as oxygen sensors. Martin Haugen, et al. Am J Physiol Gastrointest Liver Physiol. 2012 Nov 15;303(10):G1164-G1173. PMC3517648, F7
Pathway figure: Cartoon describing differential O2 sensing in EC cells and signal pathway/5-HT secretion
